epigallocatechin gallate (part 1 of 12)
Homo sapiens, Comparative Toxicogenomics Database, MeSH C045651

Epigallocatechin gallate results in decreased expression of mRNA:
- ANAPC10, CCDC167, CCDC91, CEP15, CHAC2, CHCHD1, COA6, COX17, DNAJC19, DYNLT1, ETFRF1, FAM162A, GIN1, H1-5, HAUS1, ITGB3BP, LRR1, LSM6, MCTS1, MRPL33, NSMCE2, NUP37, PDCD10, PDCD5, POLE2, RBX1, RIDA, RPL37A, RPS3A, SLX9, SNHG32, SNORA28, SNORA60, SNORD15A, SNORD21, SNORD44, SNORD49A, SNORD49B, SNORD50A, SNORD51, SNORD55, SNORD58A, SNORD74, SNORD75, SNORD78, SNORD79, SNORD82, SNORD83B, TEFM, TEX30, TMEM60, YAE1, ZFAND6 (PMID 22079256)
- ABCG1, AIMP1, ART4, BPGM, BTG1, CDH13, COL4A1, CPE, CRADD, EFNB2, FGF2, FILIP1L, GBP1, GJA4, GULP1, HTATIP2, ID2, IL10RB, IL27RA, ITGAV, JAG1, MOAP1, NEDD9, NR3C1, OGA, PDLIM5, PLAU, PTGS2, RHOBTB1, SELE, TANK, TNFSF10, TSPAN6, TXNL1, ZMYM2 (PMID 16084531)
- AQP1, AR, CYGB, DSG3, ESR2, FBN1, FBN2, FGF1, HAS1, IL1A, KL, MC1R, PGR, POMC, PPARG, PTGER1, RAD23A, RXRA, SOD3, SRD5A2, TYRP1 (PMID 20706672)
- CMPK2, DDX60, EGR1, IFI27, IFI44, IFI6, IFIH1, IFIT1, IFITM1, IFITM3, IRF9, MX1, OAS2, OAS3, PTEN, STAT1, UBE2L6, VNN2, XAF1 (PMID 32512070)
- ABCB1, BAK1, BAX, CDKN1A, DTYMK, GPX1, GSS, GSTP1, HDAC5, HSPA1B, HSPA1L, HSPB7, MVP, RAB11B, RABEPK, RHOD, USP5 (PMID 18851785)
- ACSS3, H2BC26, LGALS1, MT1A, MT1B, MT1G, MT1H, MT1L, PLEC, SPRY4 (PMID 35701726)
- CYP1A1, FASN, IL1B, PTGS1, SREBF1, STAT3, TNFRSF1A (PMID 20816778)
- EGF, HIF1A, IGF1, IGF2, NRG1, VEGFA (PMID 20346928)
- DAPK1, MAP3K14, TYRO3 (PMID 12628509)
- MT1X, MT2A, SLC30A1 (PMID 20471814)
- GLUD1, PDHA1 (PMID 31857147)
- MIR122, MIR33A (PMID 24165878)
- CTNNB1 (PMID 16968065)
- EDN1 (PMID 20021702)
- MIR98 (PMID 27270317)
- TERT (PMID 18581255)

Epigallocatechin gallate results in increased expression of mRNA:
- ADAMTS15, ADAMTS5, AFF1, AKAP13, ATP2B4, ATXN7L1, BCL3, BLTP1, CBLB, CSPG4, DAPK1, DGKH, EGFR, EGR1, EPG5, FAT1, FAT4, FBN1, FRY, GLI3, GLIS3, GPR21, HERC1, HIVEP1, HIVEP2, IGF1R, ITPR2, KMT2C, LDLR, LRRFIP1, MACF1, MBD5, MID1, MYCBP2, NCOA1, NF1, NFIA, PCDH18, PEAK1, PLCE1, PLD1, PPP2R3A, PRICKLE2, RGL1, RHOBTB1, RNF213, RPTOR, SAMD9L, SH3PXD2B, SIDT2, SIPA1L1, SLC25A2, SRGAP1, SYNE2, TANC2, TRANK1, TRERF1, TULP4, UTRN, VPS13D, WDFY3, WNT5A, ZNF804A (PMID 22079256)
- ATAD2B, CDK19, CDON, FAXDC2, GLCCI1, ICE2, MAPK14, NBR1, NIN, OSTM1, PAPOLG, RASGEF1B, RBM48, RGCC, SESN3, SNAP29, SNRPD3, ST7, TCP11L2, THAP2, THOC1, TLR3, ZIK1, ZNF567 (PMID 35701726)
- ACAT2, ACSS2, AKR1C1, AKR1C2, CXCL8, CYP51A1, DHCR7, NIBAN1, FGFBP1, HMGCR, HMGCS1, IDI1, LPIN1, LRRD1, PCSK9, RBPMS2, SLC2A6, SQLE, TMEM97 (PMID 32512070)
- ATP2A2, DDIT3, DNAJB9, DUSP4, HERPUD1, HK2, PIGA, PIM2, SLC39A14, UGDH, ZFP36L2 (PMID 16084531)
- ABCB10, ABCG2, CCNG1, CCNG2, PPP1R15A, RB1, RBBP4, TOP2A, TOP2B (PMID 18851785)
- ACLY, AQP1, AQP3, COL1A1, MT-CO1, GRN, PLOD3, TXN (PMID 20706672)
- BRCA1, CDH1, DNMT1, DNMT3A, DNMT3B, SERPINB5 (PMID 25839702)
- CLCN7, CTSD, LAMP1, MAP1LC3A, VPS18 (PMID 39313106)
- CDKN2A, MGMT, MLH1, RARB (PMID 14633667)
- ABCB11, NR0B2 (PMID 22178739)
- SLC39A1, SLC39A4 (PMID 20471814)
- ABCA1 (PMID 24165878)
- IL6 (PMID 18025290)
- NEAT1 (PMID 27270317)
- NFE2L2 (PMID 29572906)
- NOS3 (PMID 20021702)
- RARA (PMID 12628509)
- SLC2A3 (PMID 31857147)
- SLC31A1 (PMID 25927922)
- SLPI (PMID 22496898)

Epigallocatechin gallate results in increased expression of protein:
- ACTBL2, ADSS2, ALDOA, ALDOC, BMX, CKAP4, CNTRL, COQ6, CREBBP, CSE1L, CTSD, EHHADH, EIF5A, ELAVL1, SACK1G, FAU, FLNA, GPR107, H1-4, H1-5, H1-6, H2BC1, H4C9, HBA1, HNRNPA1, HNRNPA1L2, HSP90AA2P, HSP90B2P, HSPA4, ILF3, KCTD9, KPNB1, KRT77, MAMSTR, MOS, MYOF, NACA4P, ODR4, P4HB, PA2G4, PABPC1, PDIA3, PDZD2, PFN1, PGK1, PLS1, PLS3, POTEKP, PRDX2, PRKCSH, PSMA4, PSMA7, PSMB3, PSMC4, RAB15, RAB33B, RAB3D, RAB6A, RAC2, RAN, RPL15, RPL17, RPL27A, RPL29, RPL36, RPL4, RPL7, RPL7A, RPS13, RPS2, RPS27, RPS3A, SERPINB2, SRSF2, STAP2, TCAF2, TRANK1, TUBAL3, TUBB6, TUBB8, TUBB8B, UBA1, UNC13C, VCL, ZYX (PMID 31195006)
- ATG12, ATG5, CDH1, TFEB (PMID 39313106)
- BECN1, CASP3, CASP9, MAP1LC3B (PMID 32512070)
- APAF1, BAX (PMID 15657356)
- HMOX1, NFE2L2 (PMID 16799064)
- MLH1, RARB (PMID 14633667)
- ABCA1 (PMID 24165878)
- CCNG1 (PMID 18851785)
- CDKN1A (PMID 15764647)
- CDKN2A (PMID 17683969)
- JUN (PMID 12663506)
- KEAP1 (PMID 35218280)
- MMP7 (PMID 17928719)
- PTGS2 (PMID 15210717)
- SLC2A3 (PMID 31857147)
- SLC31A1 (PMID 25927922)
- SMN2 (PMID 17962980)
- TP53 (PMID 26341291)

Epigallocatechin gallate results in decreased expression of protein:
- ACTB, AHCY, AKAP9, ANXA11, ANXA4, ARCN1, CAND1, CAPN2, CCT6A, CCT8, CD9, CDC42, CRTC2, CWC25, DDX39A, EHD2, EIF3B, EIF3F, EPPK1, FCRL3, GANAB, GLIDR, GOT2, HEATR5A, HHIPL2, HMGA1, HMGA2, HMSD, HNRNPF, HSP90AB2P, HSPE1, ILF2, ITGB4, KRT1, LMNB1, MAEL, MDH1, MDH2, MYBBP1A, PCARE, PGK2, PHAF1, POTEE, POTEI, PPIAL4G, PSMA2, RAB1C, RAB5C, RALGAPB, RBMX, RNH1, RPAP1, RPL10A, RPL13, RPL19, RPL23A, RPL36A, RPS28, RPS4X, S100A6, SERBP1, SFPQ, SLC2A10, STMN1, TNFRSF10A, TRIM28, XRCC5 (PMID 31195006)
- ABCC1, AKT1, MAPK8, NFE2L2, SOD1 (PMID 35218280)
- CCND1, CDK4, CDK6 (PMID 15142168)
- CDH2, VIM (PMID 39313106)
- GLUD1, PDHA1 (PMID 31857147)
- JAK3, STAT3 (PMID 22348037)
- ABCB1 (PMID 20149610)
- BCL2 (PMID 15657356)
- CTNNB1 (PMID 16968065)
- HIF1A (PMID 20346928)
- KDR (PMID 17992120)
- MYC (PMID 12663506)
- TERT (PMID 18581255)

Epigallocatechin gallate results in increased activity of protein:
- CAT, GSR, SOD2 (PMID 26187476)
- BAX, MAPK8 (PMID 15705601)
- CASP3, PARP1 (PMID 15657356)
- MAPK1, MAPK3 (PMID 17931610)
- CASP9 (PMID 15764647)
- NR1H4 (PMID 22178739)
- POR (PMID 15998352)

Epigallocatechin gallate results in decreased activity of protein:
- DYRK1A, MAPKAPK5 (PMID 12534346)
- ABCG2 (PMID 20149610)
- DNMT1 (PMID 16037419)
- ENOX2 (PMID 20518072)
- FOS (PMID 12663506)
- STAT3 (PMID 22348037)

Epigallocatechin gallate results in decreased expression of protein modified form:
- IGF1R, KDR, MAPK1, MAPK3 (PMID 20346928)
- JAK3, STAT3 (PMID 22348037)

Epigallocatechin gallate results in decreased secretion of protein:
- CCL2, CXCL8, IL6 (PMID 20816778)
- ADM (PMID 22178239)
- VEGFA (PMID 17992120)

Epigallocatechin gallate results in decreased methylation of promoter:
- CDKN2A, MGMT, MLH1, RARB (PMID 14633667)

Epigallocatechin gallate results in increased phosphorylation of protein:
- GSK3A, GSK3B (PMID 16968065)
- MAPK1, MAPK3 (PMID 19720055)

Epigallocatechin gallate analog affects the localization of protein:
- AIFM1, BAX, DIABLO (PMID 16115949)

Epigallocatechin gallate results in decreased phosphorylation of protein:
- AKT1 (PMID 23954321)
- CTNNB1 (PMID 16968065)
- ERBB2 (PMID 18618485)

Epigallocatechin gallate affects the expression of protein:
- BAX, BCL2 (PMID 15975156)
- UBA7 (PMID 25649257)

Epigallocatechin gallate analog results in decreased expression of protein:
- BCL2, MCL1 (PMID 16115949)

Epigallocatechin gallate affects the cleavage of protein:
- CASP3 (PMID 15975156)
- PARP1 (PMID 23954321)

Epigallocatechin gallate analog results in increased cleavage of protein:
- CASP3, CASP9 (PMID 16115949)

Epigallocatechin gallate results in increased cleavage of protein:
- CASP3 (PMID 22348037)
- PARP1 (PMID 15705601)

Epigallocatechin gallate results in decreased metabolism of promoter:
- CDKN2A, RARB (PMID 16037419)

Epigallocatechin gallate binds to mRNA:
- MIR122, MIR33A (PMID 24165878)

Epigallocatechin gallate affects the folding of protein modified form:
- APP (PMID 23386614)

Epigallocatechin gallate affects the activity of protein:
- CASP9 (PMID 23954321)

Epigallocatechin gallate results in decreased methylation of gene:
- CDKN2A (PMID 17683969)

Epigallocatechin gallate results in decreased localization of protein:
- CTNNB1 (PMID 16968065)

Epigallocatechin gallate affects the localization of protein:
- CYCS (PMID 15657356)

Epigallocatechin gallate results in increased expression of protein modified form:
- TP53 (PMID 26341291)

Epigallocatechin gallate affects the expression of mRNA:
- UBA7 (PMID 25649257)

Epigallocatechin gallate results in decreased expression of:
- XIAP (PMID 15705601)

Interactions in context:
- [potassium chromate(VI) co-treated with epigallocatechin gallate] results in decreased expression of AAMDC mRNA (PMID 22079256)
- [potassium chromate(VI) co-treated with epigallocatechin gallate] results in increased expression of AAR2 mRNA (PMID 22079256)
- [potassium chromate(VI) co-treated with epigallocatechin gallate] results in decreased expression of AASDH mRNA (PMID 22079256)
- epigallocatechin gallate inhibits the reaction [Chenodeoxycholic Acid results in increased expression of ABCB11 mRNA] (PMID 22178739)
- epigallocatechin gallate inhibits the reaction [GW 4064 results in increased expression of ABCB11 mRNA] (PMID 22178739)
- [Docetaxel co-treated with epigallocatechin gallate co-treated with Quercetin] results in decreased expression of ABCC1 protein (PMID 25655047)
- [Docetaxel co-treated with epigallocatechin gallate] results in decreased expression of ABCC1 protein (PMID 25655047)
- epigallocatechin gallate affects the reaction [Doxorubicin affects the expression of ABCC1 protein] (PMID 35218280)
- [potassium chromate(VI) co-treated with epigallocatechin gallate] results in decreased expression of ABCC10 mRNA (PMID 22079256)
- [potassium chromate(VI) co-treated with epigallocatechin gallate] results in decreased expression of ABCC5 mRNA (PMID 22079256)
- [potassium chromate(VI) co-treated with epigallocatechin gallate] results in decreased expression of ABCD3 mRNA (PMID 22079256)
- [potassium chromate(VI) co-treated with epigallocatechin gallate] results in decreased expression of ABCE1 mRNA (PMID 22079256)
- [potassium chromate(VI) co-treated with epigallocatechin gallate] results in decreased expression of ABHD6 mRNA (PMID 22079256)
- [potassium chromate(VI) co-treated with epigallocatechin gallate] results in increased expression of ABL2 mRNA (PMID 22079256)
- [potassium chromate(VI) co-treated with epigallocatechin gallate] results in decreased expression of ABR mRNA (PMID 22079256)
- [potassium chromate(VI) co-treated with epigallocatechin gallate] results in decreased expression of ACADM mRNA (PMID 22079256)
- [potassium chromate(VI) co-treated with epigallocatechin gallate] results in decreased expression of ACAP2 mRNA (PMID 22079256)
- Ascorbic Acid inhibits the reaction [epigallocatechin gallate results in decreased activity of ACE protein] (PMID 28544013)
- boric acid inhibits the reaction [epigallocatechin gallate results in decreased activity of ACE protein] (PMID 28544013)
- epigallocatechin gallate binds to and results in decreased activity of ACE protein (PMID 28544013)
- [potassium chromate(VI) co-treated with epigallocatechin gallate] results in decreased expression of ACOT13 mRNA (PMID 22079256)
- epigallocatechin gallate inhibits the reaction [sodium arsenite results in increased expression of ACTA2 mRNA] (PMID 38146662)
- epigallocatechin gallate inhibits the reaction [sodium arsenite results in increased expression of ACTA2 protein] (PMID 38146662)
- [potassium chromate(VI) co-treated with epigallocatechin gallate] results in decreased expression of ACTR10 mRNA (PMID 22079256)
- [potassium chromate(VI) co-treated with epigallocatechin gallate] results in decreased expression of ADAM19 mRNA (PMID 22079256)
- [potassium chromate(VI) co-treated with epigallocatechin gallate] results in increased expression of ADAM20 mRNA (PMID 22079256)
- [potassium chromate(VI) co-treated with epigallocatechin gallate] results in decreased expression of ADAMTS12 mRNA (PMID 22079256)
- [potassium chromate(VI) co-treated with epigallocatechin gallate] results in decreased expression of ADAMTS15 mRNA (PMID 22079256)
- [potassium chromate(VI) co-treated with epigallocatechin gallate] results in decreased expression of ADAMTS5 mRNA (PMID 22079256)
- [potassium chromate(VI) co-treated with epigallocatechin gallate] results in increased expression of ADAMTSL4-AS1 mRNA (PMID 22079256)
- [potassium chromate(VI) co-treated with epigallocatechin gallate] results in decreased expression of ADARB1 mRNA (PMID 22079256)
- [potassium chromate(VI) co-treated with epigallocatechin gallate] results in decreased expression of ADAT1 mRNA (PMID 22079256)
- [potassium chromate(VI) co-treated with epigallocatechin gallate] results in decreased expression of ADRA1B mRNA (PMID 22079256)
- [potassium chromate(VI) co-treated with epigallocatechin gallate] results in increased expression of ADRB2 mRNA (PMID 22079256)
- [potassium chromate(VI) co-treated with epigallocatechin gallate] results in decreased expression of ADSS2 mRNA (PMID 22079256)
- [potassium chromate(VI) co-treated with epigallocatechin gallate] results in decreased expression of AFF1 mRNA (PMID 22079256)
- [potassium chromate(VI) co-treated with epigallocatechin gallate] results in decreased expression of AFG1L mRNA (PMID 22079256)
- [potassium chromate(VI) co-treated with epigallocatechin gallate] results in decreased expression of AGAP1 mRNA (PMID 22079256)
- [potassium chromate(VI) co-treated with epigallocatechin gallate] results in decreased expression of AGL mRNA (PMID 22079256)
- [potassium chromate(VI) co-treated with epigallocatechin gallate] results in decreased expression of AGPS mRNA (PMID 22079256)
- epigallocatechin gallate promotes the reaction [Warfarin inhibits the reaction [Hydrogen Peroxide results in increased expression of AGTR1 mRNA]] (PMID 36162953)
- epigallocatechin gallate promotes the reaction [Warfarin inhibits the reaction [Hydrogen Peroxide results in increased expression of AGTR1 protein]] (PMID 36162953)
- [potassium chromate(VI) co-treated with epigallocatechin gallate] results in decreased expression of AGTR1 mRNA (PMID 22079256)
- [potassium chromate(VI) co-treated with epigallocatechin gallate] results in increased expression of AHCY mRNA (PMID 22079256)
- epigallocatechin gallate binds to and results in decreased activity of AHR protein (PMID 11064004)
- epigallocatechin gallate inhibits the reaction [[Tetrachlorodibenzodioxin binds to and results in increased activity of AHR protein] which results in increased expression of CYP1A1 mRNA] (PMID 11064004)
- epigallocatechin gallate inhibits the reaction [Tetrachlorodibenzodioxin results in increased localization of AHR protein] (PMID 20450880)
- epigallocatechin gallate inhibits the reaction [Tetrachlorodibenzodioxin results in increased phosphorylation of AHR protein] (PMID 20450880)
- [potassium chromate(VI) co-treated with epigallocatechin gallate] results in increased expression of AIDA mRNA (PMID 22079256)
- [potassium chromate(VI) co-treated with epigallocatechin gallate] results in decreased expression of AJUBA mRNA (PMID 22079256)
- [potassium chromate(VI) co-treated with epigallocatechin gallate] results in decreased expression of AKAP13 mRNA (PMID 22079256)
- [potassium chromate(VI) co-treated with epigallocatechin gallate] results in decreased expression of AKIP1 mRNA (PMID 22079256)
- [potassium chromate(VI) co-treated with epigallocatechin gallate] results in increased expression of AKIRIN2 mRNA (PMID 22079256)
- [potassium chromate(VI) co-treated with epigallocatechin gallate] results in decreased expression of AKR1C3 mRNA (PMID 22079256)
- 2-(4-morpholinyl)-8-phenyl-4H-1-benzopyran-4-one inhibits the reaction [[Gallic Acid co-treated with gallocatechol co-treated with epigallocatechin gallate co-treated with epicatechin gallate] inhibits the reaction [Hydrogen Peroxide results in decreased phosphorylation of AKT1 protein]] (PMID 29061316)
- BMAL1 protein affects the reaction [[Gallic Acid co-treated with gallocatechol co-treated with epigallocatechin gallate co-treated with epicatechin gallate] inhibits the reaction [Hydrogen Peroxide results in decreased phosphorylation of AKT1 protein]] (PMID 29061316)
- CYFIP2 protein inhibits the reaction [epigallocatechin gallate inhibits the reaction [Hydrogen Peroxide results in decreased phosphorylation of AKT1 protein]] (PMID 39667565)
- Docetaxel promotes the reaction [[epigallocatechin gallate co-treated with Quercetin] results in decreased phosphorylation of AKT1 protein] (PMID 25655047)
- [epigallocatechin gallate co-treated with Quercetin] promotes the reaction [Docetaxel results in decreased phosphorylation of AKT1 protein] (PMID 25655047)
- [epigallocatechin gallate co-treated with Quercetin] results in decreased phosphorylation of AKT1 protein (PMID 25655047)
- epigallocatechin gallate inhibits the reaction [EGF protein results in increased phosphorylation of AKT1 protein] (PMID 12931129)
- epigallocatechin gallate inhibits the reaction [HGF protein results in increased phosphorylation of AKT1 protein] (PMID 19244381)
- epigallocatechin gallate inhibits the reaction [Hydrogen Peroxide results in decreased phosphorylation of AKT1 protein] (PMID 39667565)
- [Gallic Acid co-treated with gallocatechol co-treated with epigallocatechin gallate co-treated with epicatechin gallate] inhibits the reaction [Hydrogen Peroxide results in decreased phosphorylation of AKT1 protein] (PMID 29061316)
- CYFIP2 protein inhibits the reaction [epigallocatechin gallate inhibits the reaction [Hydrogen Peroxide results in decreased phosphorylation of AKT2 protein]] (PMID 39667565)
- epigallocatechin gallate inhibits the reaction [Hydrogen Peroxide results in decreased phosphorylation of AKT2 protein] (PMID 39667565)
- CYFIP2 protein inhibits the reaction [epigallocatechin gallate inhibits the reaction [Hydrogen Peroxide results in decreased phosphorylation of AKT3 protein]] (PMID 39667565)
- epigallocatechin gallate inhibits the reaction [Hydrogen Peroxide results in decreased phosphorylation of AKT3 protein] (PMID 39667565)
- [potassium chromate(VI) co-treated with epigallocatechin gallate] results in decreased expression of AKT3 mRNA (PMID 22079256)
- [potassium chromate(VI) co-treated with epigallocatechin gallate] results in decreased expression of AKTIP mRNA (PMID 22079256)
- [potassium chromate(VI) co-treated with epigallocatechin gallate] results in decreased expression of ALDH3A2 mRNA (PMID 22079256)
- [potassium chromate(VI) co-treated with epigallocatechin gallate] results in decreased expression of ALG14 mRNA (PMID 22079256)
- [potassium chromate(VI) co-treated with epigallocatechin gallate] results in decreased expression of ALG6 mRNA (PMID 22079256)
- [potassium chromate(VI) co-treated with epigallocatechin gallate] results in decreased expression of ALG8 mRNA (PMID 22079256)
- [potassium chromate(VI) co-treated with epigallocatechin gallate] results in decreased expression of ALPK2 mRNA (PMID 22079256)
- [potassium chromate(VI) co-treated with epigallocatechin gallate] results in increased expression of AMH mRNA (PMID 22079256)
- [potassium chromate(VI) co-treated with epigallocatechin gallate] results in decreased expression of AMMECR1 mRNA (PMID 22079256)
- [potassium chromate(VI) co-treated with epigallocatechin gallate] results in increased expression of AMPD1 mRNA (PMID 22079256)
- [potassium chromate(VI) co-treated with epigallocatechin gallate] results in decreased expression of ANAPC10 mRNA (PMID 22079256)
- [potassium chromate(VI) co-treated with epigallocatechin gallate] results in decreased expression of ANAPC4 mRNA (PMID 22079256)
- [potassium chromate(VI) co-treated with epigallocatechin gallate] results in decreased expression of ANAPC7 mRNA (PMID 22079256)
- [potassium chromate(VI) co-treated with epigallocatechin gallate] results in decreased expression of ANKIB1 mRNA (PMID 22079256)
- [potassium chromate(VI) co-treated with epigallocatechin gallate] results in decreased expression of ANKMY2 mRNA (PMID 22079256)
- [potassium chromate(VI) co-treated with epigallocatechin gallate] results in increased expression of ANKRD10 mRNA (PMID 22079256)
- [potassium chromate(VI) co-treated with epigallocatechin gallate] results in decreased expression of ANKRD26 mRNA (PMID 22079256)
- [potassium chromate(VI) co-treated with epigallocatechin gallate] results in decreased expression of ANKRD36 mRNA (PMID 22079256)
- [potassium chromate(VI) co-treated with epigallocatechin gallate] results in decreased expression of ANKRD44 mRNA (PMID 22079256)
- [potassium chromate(VI) co-treated with epigallocatechin gallate] results in decreased expression of ANO4 mRNA (PMID 22079256)
- [potassium chromate(VI) co-treated with epigallocatechin gallate] results in decreased expression of AOPEP mRNA (PMID 22079256)
- [potassium chromate(VI) co-treated with epigallocatechin gallate] results in decreased expression of AP1S3 mRNA (PMID 22079256)
- [potassium chromate(VI) co-treated with epigallocatechin gallate] results in decreased expression of AP2A2 mRNA (PMID 22079256)
- [potassium chromate(VI) co-treated with epigallocatechin gallate] results in decreased expression of AP5S1 mRNA (PMID 22079256)
- [potassium chromate(VI) co-treated with epigallocatechin gallate] results in decreased expression of APBB2 mRNA (PMID 22079256)
- [potassium chromate(VI) co-treated with epigallocatechin gallate] results in decreased expression of APH1B mRNA (PMID 22079256)
- [potassium chromate(VI) co-treated with epigallocatechin gallate] results in decreased expression of APOL2 mRNA (PMID 22079256)
- [potassium chromate(VI) co-treated with epigallocatechin gallate] results in decreased expression of APPL2 mRNA (PMID 22079256)
- [potassium chromate(VI) co-treated with epigallocatechin gallate] results in decreased expression of AQR mRNA (PMID 22079256)
- [potassium chromate(VI) co-treated with epigallocatechin gallate] results in decreased expression of ARAP3 mRNA (PMID 22079256)
- [potassium chromate(VI) co-treated with epigallocatechin gallate] results in decreased expression of ARFGEF1 mRNA (PMID 22079256)
- [potassium chromate(VI) co-treated with epigallocatechin gallate] results in decreased expression of ARHGAP10 mRNA (PMID 22079256)
- [potassium chromate(VI) co-treated with epigallocatechin gallate] results in decreased expression of ARHGAP11A mRNA (PMID 22079256)
- [potassium chromate(VI) co-treated with epigallocatechin gallate] results in decreased expression of ARHGAP12 mRNA (PMID 22079256)
- [potassium chromate(VI) co-treated with epigallocatechin gallate] results in decreased expression of ARHGAP18 mRNA (PMID 22079256)
- [potassium chromate(VI) co-treated with epigallocatechin gallate] results in decreased expression of ARHGAP20 mRNA (PMID 22079256)
- [potassium chromate(VI) co-treated with epigallocatechin gallate] results in decreased expression of ARHGAP21 mRNA (PMID 22079256)
- [potassium chromate(VI) co-treated with epigallocatechin gallate] results in decreased expression of ARHGAP24 mRNA (PMID 22079256)
- [potassium chromate(VI) co-treated with epigallocatechin gallate] results in decreased expression of ARHGAP28 mRNA (PMID 22079256)
- [potassium chromate(VI) co-treated with epigallocatechin gallate] results in decreased expression of ARHGAP29 mRNA (PMID 22079256)
- [potassium chromate(VI) co-treated with epigallocatechin gallate] results in decreased expression of ARHGAP42 mRNA (PMID 22079256)
- [potassium chromate(VI) co-treated with epigallocatechin gallate] results in decreased expression of ARHGEF26 mRNA (PMID 22079256)
- [potassium chromate(VI) co-treated with epigallocatechin gallate] results in decreased expression of ARHGEF28 mRNA (PMID 22079256)
- [potassium chromate(VI) co-treated with epigallocatechin gallate] results in decreased expression of ARHGEF3 mRNA (PMID 22079256)
- [potassium chromate(VI) co-treated with epigallocatechin gallate] results in decreased expression of ARL15 mRNA (PMID 22079256)
- [potassium chromate(VI) co-treated with epigallocatechin gallate] results in decreased expression of ARMC1 mRNA (PMID 22079256)
- [potassium chromate(VI) co-treated with epigallocatechin gallate] results in decreased expression of ARMC9 mRNA (PMID 22079256)
- epigallocatechin gallate inhibits the reaction [Tetrachlorodibenzodioxin results in increased phosphorylation of ARNT protein] (PMID 20450880)
- [potassium chromate(VI) co-treated with epigallocatechin gallate] results in decreased expression of ARNT mRNA (PMID 22079256)
- [potassium chromate(VI) co-treated with epigallocatechin gallate] results in increased expression of ARPC5L mRNA (PMID 22079256)
- [potassium chromate(VI) co-treated with epigallocatechin gallate] results in decreased expression of ARRB1 mRNA (PMID 22079256)
- [potassium chromate(VI) co-treated with epigallocatechin gallate] results in increased expression of ARRDC3 mRNA (PMID 22079256)
- [potassium chromate(VI) co-treated with epigallocatechin gallate] results in decreased expression of ARSI mRNA (PMID 22079256)
- [potassium chromate(VI) co-treated with epigallocatechin gallate] results in decreased expression of ARSJ mRNA (PMID 22079256)
- [potassium chromate(VI) co-treated with epigallocatechin gallate] results in decreased expression of ARV1 mRNA (PMID 22079256)
- [potassium chromate(VI) co-treated with epigallocatechin gallate] results in decreased expression of ASAP1 mRNA (PMID 22079256)
- [potassium chromate(VI) co-treated with epigallocatechin gallate] results in decreased expression of ASAP2 mRNA (PMID 22079256)
- [potassium chromate(VI) co-treated with epigallocatechin gallate] results in increased expression of ASB6 mRNA (PMID 22079256)
- [potassium chromate(VI) co-treated with epigallocatechin gallate] results in decreased expression of ASCC3 mRNA (PMID 22079256)
- [potassium chromate(VI) co-treated with epigallocatechin gallate] results in decreased expression of ASF1A mRNA (PMID 22079256)
- [potassium chromate(VI) co-treated with epigallocatechin gallate] results in decreased expression of ASH2L mRNA (PMID 22079256)
- [potassium chromate(VI) co-treated with epigallocatechin gallate] results in decreased expression of ASPM mRNA (PMID 22079256)
- [potassium chromate(VI) co-treated with epigallocatechin gallate] results in decreased expression of ATAD2B mRNA (PMID 22079256)
- [potassium chromate(VI) co-treated with epigallocatechin gallate] results in decreased expression of ATE1 mRNA (PMID 22079256)
- [potassium chromate(VI) co-treated with epigallocatechin gallate] results in increased expression of ATF3 mRNA (PMID 22079256)
- [potassium chromate(VI) co-treated with epigallocatechin gallate] results in increased expression of ATF4 mRNA (PMID 22079256)
- [potassium chromate(VI) co-treated with epigallocatechin gallate] results in decreased expression of ATG10 mRNA (PMID 22079256)
- TFEB protein affects the reaction [epigallocatechin gallate results in increased expression of ATG12 protein] (PMID 39313106)
- [potassium chromate(VI) co-treated with epigallocatechin gallate] results in decreased expression of ATG4A mRNA (PMID 22079256)
- [potassium chromate(VI) co-treated with epigallocatechin gallate] results in decreased expression of ATG4C mRNA (PMID 22079256)
- [potassium chromate(VI) co-treated with epigallocatechin gallate] results in increased expression of ATG4D mRNA (PMID 22079256)
- [potassium chromate(VI) co-treated with epigallocatechin gallate] results in decreased expression of ATG5 mRNA (PMID 22079256)
- TFEB protein affects the reaction [epigallocatechin gallate results in increased expression of ATG5 protein] (PMID 39313106)
- [potassium chromate(VI) co-treated with epigallocatechin gallate] results in decreased expression of ATL1 mRNA (PMID 22079256)
- [potassium chromate(VI) co-treated with epigallocatechin gallate] results in increased expression of ATN1 mRNA (PMID 22079256)
- [potassium chromate(VI) co-treated with epigallocatechin gallate] results in decreased expression of ATP10D mRNA (PMID 22079256)
- [potassium chromate(VI) co-treated with epigallocatechin gallate] results in decreased expression of ATP1B1 mRNA (PMID 22079256)
- [potassium chromate(VI) co-treated with epigallocatechin gallate] results in decreased expression of ATP2B1 mRNA (PMID 22079256)
- [potassium chromate(VI) co-treated with epigallocatechin gallate] results in decreased expression of ATP2B4 mRNA (PMID 22079256)
- [potassium chromate(VI) co-treated with epigallocatechin gallate] results in increased expression of ATP5MGL mRNA (PMID 22079256)
- [potassium chromate(VI) co-treated with epigallocatechin gallate] results in increased expression of ATP6V0C mRNA (PMID 22079256)
- [potassium chromate(VI) co-treated with epigallocatechin gallate] results in decreased expression of ATP7B mRNA (PMID 22079256)
- [potassium chromate(VI) co-treated with epigallocatechin gallate] results in decreased expression of ATP8B1 mRNA (PMID 22079256)
- [potassium chromate(VI) co-treated with epigallocatechin gallate] results in decreased expression of ATR mRNA (PMID 22079256)
- [potassium chromate(VI) co-treated with epigallocatechin gallate] results in decreased expression of ATXN2 mRNA (PMID 22079256)
- [potassium chromate(VI) co-treated with epigallocatechin gallate] results in increased expression of ATXN2L mRNA (PMID 22079256)
